# LGR4
Type: protein
Organism: Homo sapiens
Identifier: Q9BXB1
Protein name: Leucine-rich repeat-containing G protein-coupled receptor 4

Curated causal relations that act on it:
1. RSPO2 (R-spondin-2) up-regulates LGR4 by binding.
  Evidence (PMID 21693646; Homo sapiens): Here we demonstrate that lgr4 and lgr5 bind the r-spondins with high affinity and mediate the potentiation of wnt/betBeta-catenin signaling by enhancing wnt-induced lrp6 phosphorylation.